Regulated entity: FZR1
Type: protein
Organism: Homo sapiens
Identifier: Q9UM11
Protein name: Fizzy-related protein homolog

Curated causal relations that act on it:
- MAD2L2 (Mitotic spindle assembly checkpoint protein MAD2B) down-regulates the activity of FZR1 by binding.
  Evidence (PMID 11459826; in vitro): The APC is activated in mitosis and G1 by CDC20 and CDH1, and inhibited by the checkpoint protein MAD2, a specific inhibitor of CDC20. We show here that a MAD2 homolog MAD2B also inhibits APC. MAD2B directly inhibits activation of APC by CDC20 and CDH1
- USP37 (Ubiquitin carboxyl-terminal hydrolase 37) down-regulates the activity of FZR1 by binding.
  Evidence (PMID 21596315; Homo sapiens, HEK-293 cell): Here we show that USP37 binds the APC/C coactivator CDH1 Deubiquitinase USP37 is activated by CDK2 to antagonize APC(CDH1) and promote S phase entry
- CDK2 (Cyclin-dependent kinase 2) down-regulates the activity of FZR1 by phosphorylation at Ser151 (DVSPYSLsPVSNKSQ), Ser163 (KSQKLLRsPRKPTRK).
  Evidence (PMID 12560341; HEK-293 cell): A nuclear localization signal conserved in various species was identified in CDH1, and it sufficiently targets green fluorescent protein to the nucleus. Interestingly, a CDH1-4D mutant mimicking the hyperphosphorylated form was constitutively found in the cytoplasm. In further support of the notion that phosphorylation inhibits nuclear import, the nuclear localization signal of CDH1 with two phospho-accepting serine/threonine residues changed into aspartates was unable to drive heterologous protein into the nucleus.
- PIM1 (Serine/threonine-protein kinase pim-1) down-regulates the activity of FZR1 by phosphorylation.
  Evidence (PMID 20663873; Homo sapiens, HeLa cell): Pim-1 phosphorylates Cdh1 and impairs binding of this protein to another APC/C complex member, CDC27. These modifications inhibit Skp2 from degradation.Pim-1 Impairs Cdh1 and CDC27 Interaction and Phosphorylates Cdh1.
- CCNF (Cyclin-F) destabilizes FZR1 by ubiquitination.
  Evidence (PMID 27653696; Homo sapiens): We show that cyclin F, a cell-cycle-regulated substrate receptor (F-box protein) for the SCF, is targeted for degradation by APC/C. Furthermore, we establish that Cdh1 is itself a substrate of SCF(cyclin F). Cyclin F loss impairs Cdh1 degradation and delays S-phase entry, and this delay is reversed by simultaneous removal of Cdh1.
- FBXO5 (F-box only protein 5) down-regulates FZR1 by ubiquitination.
  Evidence (PMID 11751633; Homo sapiens): Emi1 binds cdh1 and inhibits apc-cdh1 activity.